MNXR198706: D-glucose-1-phosphate:riboflavin 5'-phosphotransferase

Reaction: D-glucose + FMN = alpha-D-glucose 1-phosphate + 3 H(+) + riboflavin
Mass and charge balanced.
EC numbers: 2.7.1.42 (riboflavin phosphotransferase)

The same reaction in each source database:
- KEGG R00550 (D-glucose-1-phosphate:riboflavin 5'-phosphotransferase): D-Glucose 1-phosphate + Riboflavin <=> D-Glucose + FMN
- ModelSEED rxn00393 (D-Glucose-1-phosphate:riboflavin 5'-phosphotransferase; R00550): H+ + Glucose-1-phosphate + Riboflavin = D-Glucose + FMN
